Text mining of the figure suggests these Mus musculus genes: Alg1, Alg13, Alg14, Alg11, Alg2, Dpagt1, Alg3, Alg9, Alg8, Alg12, Alg6, Dpm3, Dpm2, Dpm1, Alg5

Caption: Model for N-glycoprotein biosynthesis in mammals. (A) Structure of fully assembled Glc3Man9GlcNAc2-PP-dolichol. (B) Model for the biosynthetic pathway and transfer of DLOs to proteins. Fruc-6-P, fructose 6-phosphate; Glc-1-P, glucose 1-phosphate; Glc-6-P, glucose 6-phosphate; Man-1-P, mannose 1-phosphate; Man-6-P, mannose 6-phosphate.
Paper: Metabolically programmed quality control system for dolichol-linked oligosaccharides. Yoichiro Harada, et al. Proc Natl Acad Sci U S A. 2013 Nov 26;110(48):19366-19371. PMC3845098, F1
Pathway figure: N-glycoprotein biosynthesis in mammals
